Thiolactomycin (cpd08042) in ModelSEED biochemistry

formula C11H13O2S, charge -1, mass 209.0; SMILES C=C/C(C)=C/[C@@]1(C)SC([O-])=C(C)C1=O; InChIKey HGCGJTZCWZFGBT-XUIVZRPNSA-M

Synonyms: (+)-thiolactomycin; (2R)-5-hydroxy-2,4-dimethyl-2-[(1E)-2-methylbuta-1,3-dien-1-yl]-2,3-dihydrothiophen-3-one; (R)-(+)-thiolactomycin; antibiotic 2-200

KEGG C11165; MetaCyc CPD0-1242

Formed in:
- H2O [inside] + ATP [inside] + Thiolactomycin [inside] => ADP [inside] + Phosphate [inside] + H+ [inside] + Thiolactomycin [outside] (rxn18872, EC 3.6.3.44)